Subunit: IFNL3
Organism: Homo sapiens

Complexes listed under this subunit:
- IFNL3 x4 [PDB; PDB:3hhc]